Organism: Homo sapiens
Source: miRTarBase
Content: experimentally tested microRNA to target interactions; genes are those of the organism named

Repressed targets with strong evidence (5):
- BCL2 (BCL2 apoptosis regulator): qRT-PCR, Western blot; PMID 28044223
- HUS1 (HUS1 checkpoint clamp component): Luciferase reporter assay, Western blotting, qRT-PCR; PMID 33137086
- IGF1 (insulin like growth factor 1): Immunofluorescence, Luciferase reporter assay, Microarray, qRT-PCR, Western blot (site ACUAUGUAAAUUUAGCAUAUCAA, UUCUAUGCAGUUACUACAUAUCU); PMID 24586785
- MTMR6 (myotubularin related protein 6): Luciferase reporter assay; PMID 24981450
- PTEN (phosphatase and tensin homolog): Luciferase reporter assay, qRT-PCR, Western blot; PMID 26692329

Weak evidence from HITS-CLIP, PMID 19536157 (1):
HACD4

Weak evidence from HITS-CLIP, PMID 21572407 (1):
- ZNF850 (zinc finger protein 850)

Weak evidence from HITS-CLIP, PMID 23824327 (7):
- TMEM161B (transmembrane protein 161B)
- KCNMB4 (potassium calcium-activated channel subfamily M regulatory beta subunit 4)
- MAP3K2 (mitogen-activated protein kinase kinase kinase 2)
- DUSP10 (dual specificity phosphatase 10)
- ENO4 (enolase 4)
- ADCYAP1R1 (ADCYAP receptor type I)
- RAB30 (RAB30, member RAS oncogene family)

Weak evidence from HITS-CLIP, PMID 24906430 (1):
NOTCH2NLA

Weak evidence from HITS-CLIP, PMID 27418678 (4):
- HBS1L (HBS1 like translational GTPase)
- OMD (osteomodulin)
- PIGM (phosphatidylinositol glycan anchor biosynthesis class M)
- SIGMAR1 (sigma receptor chaperone 1)

Weak evidence from PAR-CLIP, PMID 20371350 (4):
KIAA0232 PM20D2 MRTFB LRRC58

Weak evidence from PAR-CLIP, PMID 21572407 (11):
CCDC160, CSDE1, IL7R, KLHL24, MED4, PGAM4, SERP1, STAMBP, ZNF223, ZNF264, ZNF460

Weak evidence from PAR-CLIP, PMID 22012620 (3):
- FAM13B (family with sequence similarity 13 member B)
- INVS (inversin)
- TATDN2 (TatD DNase domain containing 2)

Weak evidence from PAR-CLIP, PMID 22100165 (5):
CDKL2, GPC5, PCDHB11, SDC3, TRIM5

Weak evidence from PAR-CLIP, PMID 23446348 (8):
- BCL2L13 (BCL2 like 13)
- CALML4 (calmodulin like 4)
- CYGB (cytoglobin)
- IL6ST (interleukin 6 cytokine family signal transducer)
- MSANTD4 (Myb/SANT DNA binding domain containing 4 with coiled-coils)
- SGMS2 (sphingomyelin synthase 2)
- TRA2B (transformer 2 beta homolog)
- ZNF608 (zinc finger protein 608)

Weak evidence from PAR-CLIP, PMID 23592263 (9):
- MAP3K9 (mitogen-activated protein kinase kinase kinase 9)
- FOXN2 (forkhead box N2)
- DAB2 (DAB adaptor protein 2)
- SPRED1 (sprouty related EVH1 domain containing 1)
- LDHA (lactate dehydrogenase A)
- PTPRJ (protein tyrosine phosphatase receptor type J)
- TNRC6A (trinucleotide repeat containing adaptor 6A)
- ATXN7L3B (ataxin 7 like 3B)
- KLF6 (KLF transcription factor 6)

Weak evidence from PAR-CLIP, PMID 23708386 (1):
ADAMTS8

Weak evidence from PAR-CLIP, PMID 24398324 (3):
- MTRNR2L10 (MT-RNR2 like 10 (pseudogene))
- MTRNR2L8 (MT-RNR2 like 8 (pseudogene))
- OVOL1 (ovo like transcriptional repressor 1)

microRNA: hsa-miR-190b
